MNXR112284: S-adenosyl-L-methionine:(S)-canadine N-methyltransferase

Reaction: S-adenosyl-L-homocysteine (MNXM1102167) + (S)-cis-N-methylcanadine (MNXM732956) = S-adenosyl-L-methionine (MNXM1363767) + (S)-canadine (MNXM1610)
Mass and charge balanced.
EC numbers: 2.1.1.122 ((S)-tetrahydroprotoberberine N-methyltransferase)

The same reaction in each source database:
- KEGG R08789 (S-adenosyl-L-methionine:(S)-canadine N-methyltransferase): S-Adenosyl-L-methionine + (S)-Canadine <=> S-Adenosyl-L-homocysteine + (S)-cis-N-Methylcanadine
- MetaCyc RXN-13806 ((S)-canadine N-methyltransferase): S-adenosyl-L-methionine + (S)-canadine => (S)-cis-N-methylcanadine + S-adenosyl-L-homocysteine
- Rhea 12805: (S)-canadine + S-adenosyl-L-methionine = (S)-cis-N-methylcanadine + S-adenosyl-L-homocysteine
- ModelSEED rxn13993 (S-adenosyl-L-methionine:(S)-canadine N-methyltransferase; (S)-canadine N-methyltransferase; R08789): S-Adenosyl-L-methionine + (S)-Canadine = S-Adenosyl-homocysteine + (S)-N-Methylcanadine
